A compound

[Properties]
  Formula: C15H11O6
  Exact mass: 287.0556
  Mol weight: 287.24

[Reactions]
  this compound + Succinate + CO2 + 2 H2O <=> Leucocyanidin + 2-Oxoglutarate + Oxygen + H+ (R05036, EC 1.14.20.4)
  this compound + UDP-glucose <=> Cyanidin 3-O-glucoside + UDP (R06535, EC 2.4.1.115)
  (-)-Epicatechin + 2 NADP+ <=> this compound + 2 NADPH + H+ (R06542, EC 1.3.1.77)
  this compound <=> Cyanidin 5-O-glucoside (R07908, EC 2.4.1.-)
  UDP-alpha-D-galactose + this compound <=> UDP + Cyanidin 3-O-galactoside (R10240, EC 2.4.1.294)

[Pathways]
  Flavonoid biosynthesis (map00941)
  Anthocyanin biosynthesis (map00942)
  Biosynthesis of phenylpropanoids (map01061)
  Metabolic pathways (map01100)
  Biosynthesis of secondary metabolites (map01110)

[Classification]
  Lipids > PK  Polyketides > PK12 Flavonoids > PK1201 Anthocyanidins
  Phytochemical compounds > Flavonoids > Flavonoids > Anthocyanidins and anthocyanins
  Secondary metabolites in pathway maps [br08011.html] > Biosynthetic pathways and modules of secondary metabolites
  Dietary phytochemicals [br08012.html] > Flavonoids

This compound is Cyanidin.
KEGG compound C05905
Also called: 3,3',4',5,7-Pentahydroxyflavylium chloride; Chlorure de 3,3',4',5,7-pentahydroxyflavylium; 3,3',4',5,7-Pentahydroxyflavyliumchlorid; 2-(3,4-Dihydroxyphenyl)-3,5,7-trihydroxy-1-benzopyrylium chloride; 3,3',4',5,7-Pentahydroxy-2-phenylbenzopyrylium chloride; Cyanidin chloride; Cyanidine; Cyanidol; Cyanidol chloride; IdB 1027

[Cross-references]
  CAS: 528-58-5
  PubChem: 8193
  ChEBI: 27843
  LIPIDMAPS: LMPK12010002
  KNApSAcK: C00006614
  PDB-CCD: HWB[PDBj]
  J-GLOBAL: J401.296H
